Regulated operon: yfjS
Organism: Bacillus subtilis 168
Source: DBTBS 4.1

Genes
Genes Synonyms Direction Genome position Function COG ID
yfjS pdaA + 868894..869685

x0524-BAC  

Operon evidence: Northern blotting (0.8 kb transcript)
Reference: Fukushima T, et al. (2002), BSORF, Genbank D83967

Promoters

Binding factor Regulation Location Absolute position Binding seq.(cis-element) Experimental evidence
SigG Promoter ND ND ND Fukushima T, et al. (2002): RG NB

Terminator

Terminator sequence Absolute position Position from stop codon Free energy [kcal/mol] Downstream of
AAAGACCTCTCCTTAAACGGAGAGGCTTTTCTTTATTTTAT
     >>>>>>>      <<<<<<<
870361..870380
676..695
-14.1
yfjS
